MNXR175069: xenobiotic-transporting ATPase

Reaction: H(+) (MNXM1) [side 1] + ADP (MNXM40333) [side 1] + Mycinamicin V (MNXM62690) [side 2] + phosphate (MNXM9) [side 1] = ATP (MNXM3) [side 1] + Mycinamicin V (MNXM62690) [side 1] + H2O (WATER) [side 1]
Mass and charge balanced. Transport between compartments.
Compounds:
- H(+) (MNXM1; mnx:PROTON), H, charge 1, SMILES [H+]
- ADP (MNXM40333; chebi:456216), C10H12N5O10P2, charge -3, SMILES NC1=NC=NC2=C1N=CN2[C@@H]1O[C@H](COP(=O)([O-])OP(=O)([O-])[O-])[C@@H](O)[C@H]1O
- Mycinamicin V (MNXM62690; chebi:220101), C37H61NO12, charge 0, SMILES CC[C@H]1OC(=O)/C=C/[C@H](C)[C@@H](O[C@@H]2O[C@H](C)C[C@H](N(C)C)[C@H]2O)[C@@H](C)C[C@@H](C)C(=O)/C=C/C=C/[C@]1(O)CO[C@@H]1O[C@H](C)[C@@H](O)[C@@H](OC)[C@H]1OC
- phosphate (MNXM9; chebi:43474), HO4P, charge -2, SMILES [H]OP(=O)([O-])[O-]
- ATP (MNXM3; chebi:30616), C10H12N5O13P3, charge -4, SMILES NC1=NC=NC2=C1N=CN2[C@@H]1O[C@H](COP(=O)([O-])OP(=O)([O-])OP(=O)([O-])[O-])[C@@H](O)[C@H]1O
- H2O (WATER; mnx:WATER), H2O, charge 0, SMILES [H]O[H]
EC numbers: 3.6.3.44 (Transferred entry: 7.6.2.2)

The same reaction in each source database:
- ModelSEED rxn18766 (xenobiotic-transporting ATPase; 3.6.3.44-RXN.ce.metaexp.CPD-13824_CPD-13824; ATP phosphohydrolase (steroid-exporting); ATP phosphohydrolase (xenobiotic-exporting); MDR protein; P-glycoprotein; PDR protein; multidrug-resistance protein; pleiotropic-drug-resistance protein; steroid-transporting ATPase): H2O [inside] + ATP [inside] + Mycinamicin V [inside] = ADP [inside] + Phosphate [inside] + H+ [inside] + Mycinamicin V [outside]
